Relations of Homo sapiens MAP1A in Comparative Toxicogenomics Database, through Pathway Commons
This database curates links between chemicals and genes. Its gene-to-gene pairs are inferred by rule, often only because both genes are linked to the same chemical, so the cited papers may not show a direct effect.

MAP1A has its expression controlled by INS [PMID 28628672]; NOG [PMID 27188386].
MAP1A is affected by 17beta-estradiol [PMID 20823114, 31614463]; 3-isobutyl-1-methyl-7H-xanthine [PMID 28628672]; 4,4'-sulfonyldiphenol [PMID 28628672, 34186270]; 5-azacytidine [PMID 20823114]; BKM120 [PMID 36139627]; Bisphenol B [PMID 34186270]; Delta(9)-tetrahydrocannabinol [PMID 29691375]; FR900359 [PMID 37730182]; Licochalcone B [PMID 33647349]; Resveratrol [PMID 12569576]; S-(1,2-dichlorovinyl)-L-cysteine [PMID 35811015]; acrylamide [PMID 32763439]; aflatoxin B1 [PMID 27153756]; atrazine [PMID 22378314]; benzo[a]pyrene [PMID 27901495, 32234424, 34015484]; birabresib [PMID 35486664]; bisphenol A [PMID 34186270]; bisphenol F [PMID 34186270]; bucladesine [PMID 20823114]; clozapine [PMID 34122009]; copper(II) sulfate [PMID 19549813]; dexamethasone [PMID 12782123, 28628672]; dorsomorphin [PMID 27188386]; doxorubicin [PMID 29803840]; ellagic acid [PMID 12002526].
MAP1A is affected by haloperidol [PMID 34122009]; hydrogen peroxide [PMID 21179406]; indometacin [PMID 28628672]; ivermectin [PMID 32959892]; lead(0) [PMID 19921347]; medroxyprogesterone acetate [PMID 20823114]; mercury dibromide [PMID 26272509, 27188386]; methylarsonous acid [PMID 24625837]; p-chloromercuribenzoic acid [PMID 26272509, 27188386]; paracetamol [PMID 29067470]; phenylmercury acetate [PMID 26272509, 27188386]; rotenone [PMID 29955902]; sodium arsenite [PMID 29301061, 34032870]; sotorasib [PMID 36139627]; sunitinib [PMID 31533062]; tamoxifen [PMID 15590111]; temozolomide [PMID 31758290]; trametinib [PMID 36139627]; trichostatin A [PMID 28542535]; urethane [PMID 28818685]; valproic acid [PMID 23179753, 23665938, 25979313]; zebularine [PMID 19194470].